Glycogen biosynthesis in Azoarcus olearius

Class: Glycan biosynthesis

Member: Glucose-1-phosphate adenylyltransferase, gene glgC (azo1797), UniProt A1K6F9, EC 2.7.7.27
  alpha-D-glucose 1-phosphate + ATP + H(+) = ADP-alpha-D-glucose + diphosphate [RHEA:12120]
  Function: Involved in the biosynthesis of ADP-glucose, a building block required for the elongation reactions to produce glycogen. Catalyzes the reaction between ATP and alpha-D-glucose 1-phosphate (G1P) to produce pyrophosphate and ADP-Glc.
  Evidence for the pathway: by sequence model
